MNXR191349: chlorophyllide a hydrolase

Reaction: chlorophyllide a (MNXM1108184) + H(+) (MNXM1) + H2O (WATER) = CO2 (MNXM13) + 8-ethyl-12-methyl-3-vinylbacteriochlorophyllide d (MNXM726001) + methanol (MNXM729799)
Mass and charge balanced.
EC numbers: 3.1.1.100 (chlorophyllide a hydrolase)

The same reaction in each source database:
- Rhea 49184: chlorophyllide a + H2O + H(+) = 8-ethyl-12-methyl-3-vinylbacteriochlorophyllide d + methanol + CO2
